Pathway figure: IRF4: Immunity. Malignancy! Therapy?
Paper: IRF4: Immunity. Malignancy! Therapy?. Arthur L. Shaffer, et al. Clin Cancer Res. ;15(9):2954-2961. PMC2790720, F2
Text mining of the figure suggests these Homo sapiens genes: IRF4, SCD, SQLE, MYC, CDK6, CCNC, PRDM1, SUB1, STAG2, PC
Text mining of the figure suggests these Mus musculus genes: Irf4, Sqle, Myc, Cdk6, Ccnc, Prdm1, Sub1, Stag2, pc

Caption: Myeloma cells are addicted to IRF4 expression such that even a modest decrease in IRF4 levels leads to cell death. IRF4 (green) controls an aberrant gene expression program in MM cells that fuses and expands the gene expression programs of activated B cells and PCs and directly controls the expression genes critical for cell cycle control, transcriptional regulation, plasma cell differentiation, and membrane biogenesis. There are several points at which IRF4 activity might be interrupted in a therapeutically advantageous manner (X). X1, target the signals activating (star) IRF4 expression, such as NF-kB. X2, target the known regulators of IRF4 expression in MM, MYC and IRF4 itself. X3, target the ability of IRF4 to interact with a binding partner (blue), thereby preventing IRF4 binding to target DNA sequences. X4, target putative post-translational modifications of IRF4 that may alter its ability to bind DNA or activate transcription. X5, target critical pathways downstream of IRF4. For example, the isoprenoid/cholesterol biosynthesis pathway can be targeted by drugs such as statins or farnesylation inhibitors. Any reduction in IRF4 activity will result in cell ‘death by a thousand cuts’ due to metabolic collapse following the downregulation of several key pathways.
